The proposed synthesis pathway of short carbon fatty acids (SCFAs) in Synechococcus sp
Short Chain Fatty Acid Biosynthesis in Microalgae Synechococcus sp. PCC 7942. Yi Gong, et al. Mar Drugs. 2019 May;17(5):255. PMC6562792, F3

The proposed synthesis pathway of short carbon fatty acids (SCFAs) in Synechococcus sp. PCC 7942.
